Relations of Homo sapiens ATP5MG in Comparative Toxicogenomics Database, through Pathway Commons
Gene-to-gene relations here were derived automatically, often by joining two papers through a shared chemical. They need not mean that one gene acts on the other.

ATP5MG has its expression controlled by PON1 [PMID 21673326]; TGFB1 [PMID 20864298].
ATP5MG has its state changed by AQP7 [PMID 11972053, 32406909]; AQP9 [PMID 11972053, 19341753, 32406909]; AS3MT [PMID 28537708, 32406909]; CTSL [PMID 23968587, 32406909]; GSTO1 [PMID 16930657, 32406909]; PNP [PMID 12928150, 19248796, 32406909]; SLCO1B1 [PMID 16479312, 32406909].
ATP5MG is affected by Butylparaben [PMID 17121429]; CD437 [PMID 12958071]; CGP 52608 [PMID 28238834]; Resveratrol [PMID 23557933]; Vanadium [PMID 19000753]; aflatoxin B1 [PMID 27153756]; arsenite(3-) [PMID 32406909]; artenimol; atrazine [PMID 22378314]; benzo[a]pyrene [PMID 27901495]; bisphenol A [PMID 30903817, 32145629, 37567409]; chloropicrin [PMID 26352163]; cyclosporin A [PMID 20106945, 22147139]; doxorubicin [PMID 29803840]; isobutanol [PMID 29432896]; ivermectin [PMID 32959892]; lipopolysaccharide [PMID 31059760]; methylmercury chloride [PMID 28001369]; methylparaben [PMID 17121429]; niclosamide [PMID 22576131]; paracetamol [PMID 25704631, 31059760]; phenethyl isothiocyanate; rotenone [PMID 18191903]; sodium arsenite [PMID 34032870]; sunitinib [PMID 31533062].
ATP5MG is affected by titanium dioxide [PMID 30910687]; valproic acid [PMID 19101580, 25979313]; zidovudine [PMID 16894629].
ATP5MG is in a complex with G3BP1; RORA.